# Wnt7a
Organism: Mus musculus
Protein name: Protein Wnt-7a

Receptors in cell-cell communication lists:
1. Fzd5 (Frizzled-5): listed by Baccin 2020, Cain 2020, CellTalkDB, ConnectomeDB2025, NicheNet v1, OmniPath ligrecextra, Skelly 2018, Yuzwa 2016; inferred from the human pair; stimulation; Cytokine; secreted ligand; curators' verdict: not expressed; PMID 20530549, 12857724, 18567805, 18230341, 28733458, 23331499
2. Fzd9 (Frizzled-9): listed by Baccin 2020, Cain 2020, CellTalkDB, ConnectomeDB2025, NicheNet v1, OmniPath ligrecextra, Skelly 2018, Yuzwa 2016; inferred from the human pair; predicted; stimulation; Cytokine; secreted ligand; curators' verdict: not expressed; PMID 25408172, 15705594
3. Fzd10 (Frizzled-10): listed by Baccin 2020, Cain 2020, ConnectomeDB2025, NicheNet v1, OmniPath ligrecextra, Skelly 2018; inferred from the human pair; predicted; stimulation; Cytokine; secreted ligand; curators' verdict: not expressed; PMID 18567805, 12857724
4. Lrp6 (Low-density lipoprotein receptor-related protein 6): listed by Cain 2020, CellTalkDB, ConnectomeDB2025, NicheNet v1, Skelly 2018; inferred from the human pair; predicted; PMID 15880584, 12857724, 20713706, 30304675
5. Fzd1 (Frizzled-1): listed by CellTalkDB, ConnectomeDB2025, NicheNet v1, OmniPath ligrecextra; inferred from the human pair; predicted; stimulation; PMID 28803732, 28733458
6. Fzd4 (Frizzled-4): listed by CellTalkDB, ConnectomeDB2025, NicheNet v1; inferred from the human pair; predicted; PMID 25373781, 30478038, 27458145, 30304675
7. Fzd7 (Frizzled-7): listed by CellTalkDB, ConnectomeDB2025, NicheNet v1; inferred from the human pair; predicted; PMID 24711502, 28733458, 36420144
8. Lrp5 (Low-density lipoprotein receptor-related protein 5): listed by CellTalkDB, ConnectomeDB2025, NicheNet v1; inferred from the human pair; predicted; PMID 25373781, 30304675
9. Reck (Reversion-inducing cysteine-rich protein with Kazal motifs): listed by CellTalkDB, ConnectomeDB2025, LIANA mouse consensus; inferred from the human pair; PMID 30304675
10. Adgra2 (Adhesion G protein-coupled receptor A2): listed by CellTalkDB, ConnectomeDB2025; inferred from the human pair; PMID 25373781, 28289266, 30304675
11. Fzd1+Lrp5: listed by CellChatDB v2, LIANA mouse consensus; WNT signalling; secreted signaling; KEGG: mmu04310; PMID 23209147
12. Fzd1+Lrp6: listed by CellChatDB v2, LIANA mouse consensus; WNT signalling; secreted signaling; KEGG: mmu04310; PMID 23209147
13. Fzd10+Lrp5: listed by CellChatDB v2, LIANA mouse consensus; WNT signalling; secreted signaling; KEGG: mmu04310; PMID 23209147
14. Fzd10+Lrp6: listed by CellChatDB v2, LIANA mouse consensus; WNT signalling; secreted signaling; KEGG: mmu04310; PMID 23209147
15. Fzd2+Lrp5: listed by CellChatDB v2, LIANA mouse consensus; WNT signalling; secreted signaling; KEGG: mmu04310; PMID 23209147
16. Fzd2+Lrp6: listed by CellChatDB v2, LIANA mouse consensus; WNT signalling; secreted signaling; KEGG: mmu04310; PMID 23209147
17. Fzd3 (Frizzled-3): listed by CellTalkDB, NicheNet v1; predicted; PMID 26939553
18. Fzd3+Lrp5: listed by CellChatDB v2, LIANA mouse consensus; WNT signalling; secreted signaling; KEGG: mmu04310; PMID 23209147
19. Fzd3+Lrp6: listed by CellChatDB v2, LIANA mouse consensus; WNT signalling; secreted signaling; KEGG: mmu04310; PMID 23209147
20. Fzd4+Lrp5: listed by CellChatDB v2, LIANA mouse consensus; WNT signalling; secreted signaling; KEGG: mmu04310; PMID 23209147
21. Fzd4+Lrp6: listed by CellChatDB v2, LIANA mouse consensus; WNT signalling; secreted signaling; KEGG: mmu04310; PMID 23209147
22. Fzd5+Lrp5: listed by CellChatDB v2, LIANA mouse consensus; WNT signalling; secreted signaling; KEGG: mmu04310; PMID 23209147
23. Fzd5+Lrp6: listed by CellChatDB v2, LIANA mouse consensus; WNT signalling; secreted signaling; KEGG: mmu04310; PMID 23209147
24. Fzd6+Lrp5: listed by CellChatDB v2, LIANA mouse consensus; WNT signalling; secreted signaling; KEGG: mmu04310; PMID 23209147
25. Fzd6+Lrp6: listed by CellChatDB v2, LIANA mouse consensus; WNT signalling; secreted signaling; KEGG: mmu04310; PMID 23209147
26. Fzd7+Lrp5: listed by CellChatDB v2, LIANA mouse consensus; WNT signalling; secreted signaling; KEGG: mmu04310; PMID 23209147
27. Fzd7+Lrp6: listed by CellChatDB v2, LIANA mouse consensus; WNT signalling; secreted signaling; KEGG: mmu04310; PMID 23209147
28. Fzd8+Lrp5: listed by CellChatDB v2, LIANA mouse consensus; WNT signalling; secreted signaling; KEGG: mmu04310; PMID 23209147
29. Fzd8+Lrp6: listed by CellChatDB v2, LIANA mouse consensus; WNT signalling; secreted signaling; KEGG: mmu04310; PMID 23209147
30. Fzd9+Lrp5: listed by CellChatDB v2, LIANA mouse consensus; WNT signalling; secreted signaling; KEGG: mmu04310; PMID 23209147
31. Fzd9+Lrp6: listed by CellChatDB v2, LIANA mouse consensus; WNT signalling; secreted signaling; KEGG: mmu04310; PMID 23209147
32. A0A0N4SUL9: listed by OmniPath ligrecextra; stimulation; PMID 12857724, 15578921
33. Celsr3 (Cadherin EGF LAG seven-pass G-type receptor 3): listed by CellTalkDB; PMID 26939553
34. Fzd6 (Frizzled-6): listed by ConnectomeDB2025; inferred from the human pair; PMID 24873871
35. Fzd8 (Frizzled-8): listed by ConnectomeDB2025; inferred from the human pair; PMID 28733458, 30304675
36. Ldlr (Low-density lipoprotein receptor): listed by LIANA mouse consensus
37. Lrp4 (Low-density lipoprotein receptor-related protein 4): listed by CellTalkDB; PMID 16207730
38. Ror2 (Tyrosine-protein kinase transmembrane receptor ROR2): listed by NicheNet v1; predicted